Phenol
Cyprinus carpio, Comparative Toxicogenomics Database, MeSH D019800

Phenol results in decreased phosphorylation of protein:
- GABRB3 (PMID 28964900)

Interactions in context:
- Phenol inhibits the reaction [LHB protein results in increased expression of CYP19A1 mRNA] (PMID 23423282)
- Phenol inhibits the reaction [LHB protein results in increased expression of NR5A1 protein] (PMID 23423282)
- Phenol inhibits the reaction [LHB protein results in increased secretion of Estradiol] (PMID 23423282)

Effects on cell and tissue processes:
- Phenol affects the reaction [[Sodium Chloride co-treated with Sodium Bicarbonate] results in increased ATP hydrolysis activity], in Brain, Cell Membrane (PMID 28964900)
